PAK1 (p21 (RAC1) activated kinase 1)
Homo sapiens, iPTMnet

Substrates (phosphorylation sites) (50):
- LIMK1 (LIM domain kinase 1): T508 (HPRD); T508 (neXtProt); T508 (SIGNOR); T508 (UniProt); PMID 10559936, 10652353, 11340065
- MAPK6 (mitogen-activated protein kinase 6): S189 (UniProt); PMID 18669648
- PLK1 (polo like kinase 1): S49 (neXtProt); S49 (SIGNOR); PMID 18427546
- MAP3K1 (mitogen-activated protein kinase kinase kinase 1): S67 (neXtProt); S67 (SIGNOR); PMID 12228228
- MORC2 (MORC family CW-type zinc finger 2): S739 (UniProt); PMID 19690332
- ARHGDIA (Rho GDP dissociation inhibitor alpha): S101 (neXtProt); S174 (neXtProt); S101 (SIGNOR); S174 (SIGNOR); PMID 15225553
- CTBP1 (C-terminal binding protein 1): S158 (neXtProt); S158 (SIGNOR); PMID 12872159
- PGAM1 (phosphoglycerate mutase 1): S118 (neXtProt); S23 (neXtProt); S118 (SIGNOR); S23 (SIGNOR); PMID 12189148
- GNAZ (G protein subunit alpha z): S16 (SIGNOR); PMID 9166747
- SNAI1 (snail family transcriptional repressor 1): S246 (SIGNOR); S246 (UniProt); PMID 15833848
- CTNNB1 (catenin beta 1): S675 (SIGNOR); PMID 21822311
- DYNLL1 (dynein light chain LC8-type 1): S88 (neXtProt); S88 (SIGNOR); PMID 15193260, 18084006
- PA2G4 (proliferation-associated 2G4): T261 (SIGNOR); PMID 18283314
- AURKA (aurora kinase A): S342 (neXtProt); T288 (neXtProt); T288 (SIGNOR); PMID 16246726, 24867643
- PXN (paxillin): S272 (SIGNOR); PMID 16717130
- CTTN (cortactin): S405 (SIGNOR); S418 (SIGNOR); PMID 20444238, 21079800
- ARPC1B (actin related protein 2/3 complex subunit 1B): T21 (HPRD); T21 (neXtProt); T21 (SIGNOR); PMID 14749719
- RAF1 (Raf-1 proto-oncogene, serine/threonine kinase): S338 (HPRD); S338 (neXtProt); S338 (SIGNOR); S339 (SIGNOR); S338 (UniProt); S339 (UniProt); PMID 10205168, 11733498, 12551923, 9234708, 9823899, 18775988, 15849194
- ARHGEF2 (Rho/Rac guanine nucleotide exchange factor 2): S886 (HPRD); S858 (HPRD); S886 (neXtProt); S886 (SIGNOR); S886 (UniProt); PMID 14970201, 18669648, 19667072
- MYLK (myosin light chain kinase): S18 (HPRD); PMID 10092231
- ITGB3BP (integrin subunit beta 3 binding protein): S28 (SIGNOR); PMID 18521086
- NET1 (neuroepithelial cell transforming 1): S152 (neXtProt); PMID 15684429
- FOXO1 (forkhead box O1): S256 (HPRD); PMID 10358014, 12560069
- MYL9 (myosin light chain 9): S20 (UniProt); PMID 11942626
- ILK (integrin linked kinase): S246 (neXtProt); T173 (neXtProt); S246 (SIGNOR); T173 (SIGNOR); PMID 17420447
- ARAF (A-Raf proto-oncogene, serine/threonine kinase): S299 (SIGNOR); PMID 15710605
- PPP1R14A (protein phosphatase 1 regulatory inhibitor subunit 14A): T38 (neXtProt); PMID 12359219
- AKT1 (AKT serine/threonine kinase 1): S473 (RLIMS-P); PMID 18054038
- ESR1 (estrogen receptor 1): S305 (HPRD); S305 (neXtProt); S305 (SIGNOR); PMID 12374744
- FLNA (filamin A): S2152 (SIGNOR); PMID 12198493
- BAD (BCL2 associated agonist of cell death): S118 (HPRD); S134 (HPRD); S74 (neXtProt); S74 (SIGNOR); S75 (SIGNOR); S99 (SIGNOR); PMID 10837486, 10949026, 18669648, 18707149, 20166139, 16413544, 22096607, 10611223
- PGM1 (phosphoglucomutase 1): T467 (neXtProt); T467 (SIGNOR); T467 (UniProt); PMID 15378030
- SPEN (spen family transcriptional repressor): S3486 (neXtProt); T3568 (neXtProt); PMID 15824732
- ARHGEF7 (Rho guanine nucleotide exchange factor 7): S518 (neXtProt); PMID 17392278
- HACE1 (HECT domain and ankyrin repeat containing E3 ubiquitin protein ligase 1): S385 (SIGNOR); PMID 29362425
- MAP2K1 (mitogen-activated protein kinase kinase 1): S298 (HPRD); S298 (neXtProt); S298 (SIGNOR); PMID 9351825, 11948406, 12876277
- MAPK4 (mitogen-activated protein kinase 4): S186 (UniProt); PMID 18669648
- ELF3 (E74 like ETS transcription factor 3): S207 (neXtProt); S207 (SIGNOR); PMID 17491012
- VIM (vimentin): S26 (neXtProt); S39 (neXtProt); S51 (neXtProt); S66 (neXtProt); S73 (neXtProt); S56 (SIGNOR); PMID 11895474, 15766329
- H3C1 (H3 clustered histone 1): S11 (SIGNOR); PMID 12151336
- SYN1 (synapsin I): S605 (HPRD); PMID 12237306
- KIF2C (kinesin family member 2C): S111 (SIGNOR); S192 (SIGNOR); PMID 23055517
- CASP1 (caspase 1): S376 (HPRD); PMID 15561713
- PAK1 (p21 (RAC1) activated kinase 1): S144 (HPRD); S149 (HPRD); S165 (HPRD); S199 (HPRD); S204 (HPRD); S21 (HPRD); S57 (HPRD); S144 (neXtProt); S149 (neXtProt); S199 (neXtProt); S204 (neXtProt); S21 (neXtProt); S57 (neXtProt); T423 (neXtProt); S144 (UniProt); S199 (UniProt); S21 (UniProt); S57 (UniProt); T423 (UniProt); PMID 11278486, 19664994, 20068231, 9032240, 16204230, 10805734, 9525917, 20417602, 14585966, 17989089, 10551809
- NF2 (NF2, moesin-ezrin-radixin like (MERLIN) tumor suppressor): S518 (HPRD); S435 (HPRD); S477 (HPRD); S476 (HPRD); S518 (neXtProt); S518 (RLIMS-P); S518 (SIGNOR); PMID 11719502, 18669648, 19651622, 19691289, 20068231, 11782491, 27285107, 18071304
- FOXL2 (forkhead box L2): S263 (HPRD); PMID 12560069
- STMN1 (stathmin 1): S16 (neXtProt); S16 (SIGNOR); S38 (SIGNOR); PMID 11058583, 14645234, 10913145, 19162178
- FXR1 (FMR1 autosomal homolog 1): S420 (UniProt); PMID 20068231
- STAT5A (signal transducer and activator of transcription 5A): S780 (neXtProt); PMID 12732616
- TBCB (tubulin folding cofactor B): S128 (SIGNOR); S65 (SIGNOR); S128 (UniProt); S65 (UniProt); PMID 15831477
